Proposed working model
Pregnancy‐specific glycoprotein 9 acts as both a transcriptional target and a regulator of the canonical TGF‐β/Smad signaling to drive breast cancer progression. Ying‐Ying Liu, et al. Clin Transl Med. 2020 Dec;10(8):e245. PMC7733318, F8

The proposed working model. TGF‐β1 transcriptionally activates PSG9 expression through the canonical TGF‐β receptor‐Smad pathway. In turn, PSG9 enhances the stability of Smad2, Smad3, and Smad4 by blocking their proteasomal degradation. As a result, PSP9 contributes to TGF‐β1‐induced epithelial‐mesenchymal transition, breast cancer cell migration and invasion, and the expression levels of TGF‐β target genes

Candidate Homo sapiens genes, from OCR of the figure and alias matching: SMAD3, SMAD4, PSG9, ZEB1, ANGPTL4, TGFBR2, TGFBR1
